# Fur regulon

Organism: Ralstonia pickettii 12J
Source: RegPrecise 3
Regulator type: Transcription factor
Regulation mode: repressor (activator)
Size: 18 genes in 10 operons
Method: comparative genomics reconstruction; positions are relative to the first gene's start codon

Regulated operons:
Operon Rpic_1641
  Site: AATTACAATCATTCTCATT at -55 (score 4.8)
  Rpic_1641: iron permease FTR1
Operon Rpic_1817
  Site: AATTACAATCATTCTCATT at -55 (score 4.8)
  Rpic_1817: iron permease FTR1
Operon Rpic_3345
  Site: AACGAGAATCATTCTCATC at -75 (score 4.7)
  Rpic_3345: Uncharacterized iron-regulated membrane protein, DUF337 family
Operon Rpic_2119
  Site: AATGATAACTATTCTCATT at -70 (score 5.6)
  Rpic_2119: putative hemin uptake protein
Operon Rpic_0101-Rpic_0100-Rpic_0099
  Site: AACGATAACAATTCTCATT at -65 (score 5.1)
  Rpic_0101: TonB-dependent siderophore transporter
  Rpic_0100: Sel1 domain protein repeat-containing protein
  Rpic_0099: 2OG-Fe(II) oxygenase
Operon Rpic_3802-Rpic_3803
  Site: ATTGAGAATCGTTGTCATT at -136 (score 4.8)
  Rpic_3802: putative TonB-dependent siderophore transporter
  Rpic_3803: 2OG-Fe(II) oxygenase
Operon Rpic_0205-Rpic_0206
  Site: AACAAGAATTGTTCTCATT at -75 (score 5)
  Rpic_0205: Bacterioferritin-associated ferredoxin
  Rpic_0206: Bacterioferritin
Operon Rpic_4266
  Site: AATAGGAATTGTTCTCATT at -100 (score 5.1)
  Rpic_4266: putative iron-regulated TonB-dependent transporter
Operon Rpic_2116-Rpic_2117-Rpic_2118
  Site: AATAGGAATCATTATCGTT at -289 (score 4.9)
  Rpic_2116: Component of outer membrane metal uptake system, TonB family
  Rpic_2117: Component of outer membrane metal uptake system, ExbB family
  Rpic_2118: Component of outer membrane metal uptake system, ExbD family
Operon Rpic_3949-Rpic_3948-Rpic_3947
  Site: AATGAAAACGATTCGCATT at -61 (score 4.9)
  Rpic_3949: Ferrous iron transport protein A
  Rpic_3948: Ferrous iron transport protein B
  Rpic_3947: putative transmembrane protein involved in ferrous iron transport

Biological process: Iron homeostasis
Effector: Iron ion, (Fe2+)
Regulator family: FUR
Regulator locus tag: Rpic_3944, Rpic_28986
Regulog: Fur - Ralstonia
